Possible Homo sapiens genes, matched automatically to the figure's text: LBR, EIF4G2, PSMD2, VCP, CFDP1, GEMIN4, PSMA1, PSMA2, PSMA3, PSMA4, PSMA5, PSMA6, PSMA7, PSMA8, PSMB1, PSMB10, PSMB2, PSMB3, PSMB4, PSMB5, PSMB6, PSMB7, PSMB8, PSMB9, PSMC1, PSMC2, PSMC3, PSMC4, PSMC5, PSMC6, PSMD1, PSMD10, PSMD11, PSMD12, PSMD13, PSMD14, PSMD3, PSMD4, PSMD5, PSMD6, PSMD7, PSMD8, PSMD9, PSME1, PSME2, PSME3, PSMF1, SEM1, USP5

Caption: C-terminal truncation of LBR (e.g. in LBR 1600* or 1400TΔ) causes the sterol reductase domain (SRD) to misfold, leading to LBR ubiquitylation, membrane dislocation and its subsequent degradation via the Ub/proteasome pathway. A minor portion of LBR1600* is degraded by the canonical ERAD pathway in the ER, whereas the majority will enter the nucleus by virtue of the correctly folded N-terminal domain and be retained by binding to the nuclear lamina. Here, a presumably ERAD-independent pathway is operative, involving both p97 and the Ub/proteasome. Turnover at the INM can be inhibited at the dislocation or degradation step by a dominant negative p97 variant (p97 QQ) or the proteasome inhibitor MG132, respectively. Note that several ERAD components as well as p97 cofactors are omitted for clarity. ER, endoplasmic reticulum; INM, inner nuclear membrane; ONM, outer nuclear membrane; Ub, ubiquitin.DOI: http://dx.doi.org/10.7554/eLife.16011.019
Paper: The Lamin B receptor is essential for cholesterol synthesis and perturbed by disease-causing mutations. Pei-Ling Tsai, et al. eLife. 2016;5:e16011. PMC4951196, F9
Pathway figure: Model for partitioning of metabolically unstable LBR variants between ER- and INM-resident protein turnover pathways
